Organism: Caldanaerobacter subterraneus subsp. tengcongensis (strain DSM 15242 / JCM 11007 / NBRC 100824 / MB4) (Thermoanaerobacter tengcongensis)

Sub-pathway: AMP from IMP
Step 1 of 2: Adenylosuccinate synthetase, gene purA (TTE2696), UniProt Q8R6T8, EC 6.3.4.4
  IMP + L-aspartate + GTP = N(6)-(1,2-dicarboxyethyl)-AMP + GDP + phosphate + 2 H(+) [RHEA:15753]
  Cofactors: Mg(2+)
  Location: Cytoplasm
  Function: Plays an important role in the de novo pathway of purine nucleotide biosynthesis. Catalyzes the first committed step in the biosynthesis of AMP from IMP.
  Evidence for the pathway: by sequence model

Pathway: AMP biosynthesis via de novo pathway (purine metabolism) in Caldanaerobacter subterraneus subsp. tengcongensis (strain DSM 15242 / JCM 11007 / NBRC 100824 / MB4) (Thermoanaerobacter tengcongensis).
